MNXR159624: 1,2-diacylglycerol 3-beta-D-glucose epimerase(n-C18 1)

Reaction: 3-D-glucosyl-1,2-Diacylglycerol (n-C18 1) (MNXM1091599) = 1,2-Diacyl-3-beta-D-galactosyl-sn-glycerol (n-C18 1) (MNXM146472)
Not balanced or not checked.
Compounds:
- 3-D-glucosyl-1,2-Diacylglycerol (n-C18 1) (MNXM1091599; biggM:12mgdg181)
- 1,2-Diacyl-3-beta-D-galactosyl-sn-glycerol (n-C18 1) (MNXM146472; biggM:mgdg181)

The same reaction in each source database:
- BiGG MGDGE181 (1,2-diacylglycerol 3-beta-D-glucose epimerase(n-C18 1)): 1,2-Diacyl-3-beta-D-galactosyl-sn-glycerol (n-C18 1) = 3-D-glucosyl-1,2-Diacylglycerol (n-C18 1)
